Whole network from APOE genotype to AD constructed from KEGG-based Alzheimer’s disease pathway
MCC-SP: a powerful integration method for identification of causal pathways from genetic variants to complex disease. Yuchen Zhu, et al. BMC Genet. 2020;21:90. PMC7477886, F4

The whole network from APOE genotype to AD constructed from KEGG-based Alzheimer’s disease pathway. The hypothesis is that the APOE genetic variant can affect AD through the gene expression on Alzheimer’s disease pathway. Multiple pathways with chain structure can be formulated with the staring node APOE genotype and the end node AD. The gene and directions are highlighted with a green frame and a black arrow

Text mining of the figure suggests these Homo sapiens genes: RTN3, BACE1, GNAQ, PLCB3, ITPR2, CAPN2, APOE, NOS1, CACNA1C, CALM3, PPP3CB, BAD, CYCS, CASP9, CASP3, ADAM10, TNFRSF1A, FADD, CASP8, BID
